MNXR150962: phosphoinositide phospholipase C

Reaction: 1D-myo-inositol 1,4-bisphosphate + H(+) + a 1,2-diacyl-sn-glycerol = a 1-phosphatidyl-1D-myo-inositol 4-phosphate + H2O
Mass and charge balanced.
Compounds:
- 1D-myo-inositol 1,4-bisphosphate (MNXM1103941; chebi:58282), C6H10O12P2, charge -4, SMILES O=P([O-])([O-])O[C@H]1[C@H](O)[C@@H](O)[C@H](OP(=O)([O-])[O-])[C@@H](O)[C@H]1O
- H(+) (MNXM1; mnx:PROTON), H, charge 1, SMILES [H+]
- a 1,2-diacyl-sn-glycerol (MNXM738562; metacycM:DIACYLGLYCEROL), C5H6O5*2, charge 0, SMILES [*]C(=O)OC[C@H](CO)OC([*])=O
- a 1-phosphatidyl-1D-myo-inositol 4-phosphate (MNXM727358; metacycM:CPD-1108), C11H15O16P2*2, charge -3, SMILES [*]C(=O)OC[C@H](COP(=O)([O-])O[C@H]1[C@H](O)[C@@H](O)[C@H](OP(=O)([O-])[O-])[C@@H](O)[C@H]1O)OC([*])=O
- H2O (WATER; mnx:WATER), H2O, charge 0, SMILES [H]O[H]
EC numbers: 3.1.4.11 (phosphoinositide phospholipase C)

The same reaction in each source database:
- MetaCyc RXN-13334: a 1-phosphatidyl-1D-myo-inositol 4-phosphate + H2O => a 1,2-diacyl-sn-glycerol + D-myo-inositol (1,4)-bisphosphate + H+
